Drug: Adaprolol maleate (USAN)
KEGG drug D02765

Properties
* Formula: C26H39NO4. C4H4O4
* Exact mass: 545.2989
* Mol weight: 545.66

Efficacy
* Antiglaucoma, Antihypertensive, beta-Adrenergic receptor antagonist

Targets
* ADRB

Pathways of the targets
* Calcium signaling pathway (hsa04020)
* Neuroactive ligand-receptor interaction (hsa04080)
* Adrenergic signaling in cardiomyocytes (hsa04261)

Interactions
* Drug interaction

Class
* Cardiovascular agent
* DG01466  Adrenergic receptor antagonist
* DG01464  beta-Adrenergic receptor antagonist (Beta blocker)

Classification
* Drug groups > Cardiovascular agent > DG01466  Adrenergic receptor antagonist > DG01464  beta-Adrenergic receptor antagonist (Beta blocker)
* Target-based classification of drugs > G Protein-coupled receptors > Rhodopsin family > Adrenaline > ADRB

Comment
* Propranolol derivative

Cross-references
* CAS: 121009-31-2
* PubChem: 17396923
* LigandBox: D02765
